mannose-inositol phosphorylceramide, ceramide-1 (26C), yeast-specific (cpd15260) in ModelSEED biochemistry

formula C56H109NO16P, charge -1, mass 1082.0

BiGG mipc126_SC

Formed in:
- GDP-mannose + 0.01 Inositol phosphorylceramide, ceramide-1 (26C), yeast-specific <=> GDP + H+ + 0.01 mannose-inositol phosphorylceramide, ceramide-1 (26C), yeast-specific (rxn09586)
Consumed in:
- 0.01 1-Phosphatidyl-myo-inositol + 0.01 mannose-inositol phosphorylceramide, ceramide-1 (26C), yeast-specific <=> 0.01 1,2-Diacylglycerol, yeast-specific + 0.01 mannose-(inositol-P)2-ceramide, ceramide-1 (26C), yeast-specific (rxn09592)
- H2O + 0.01 mannose-inositol phosphorylceramide, ceramide-1 (26C), yeast-specific <=> H+ + Ceramide-1 Sphinganine:n-C26:0) + mannose-1D-myo-Inositol 1-phosphate (rxn13354)